# hsa-miR-4283

Organism: Homo sapiens
Source: miRTarBase
Content: experimentally tested microRNA to target interactions; genes are those of the organism named

Weak evidence from HITS-CLIP, PMID 19536157 (1):
GRID1

Weak evidence from HITS-CLIP, PMID 23313552 (4):
TEX261, FNDC3B, FOLR1, GOLGA3

Weak evidence from HITS-CLIP, PMID 23824327 (12):
- ALDOC (aldolase, fructose-bisphosphate C)
- ASB6 (ankyrin repeat and SOCS box containing 6)
- HSPA14 (heat shock protein family A (Hsp70) member 14)
- SLC35E2A (solute carrier family 35 member E2A (pseudogene))
- TXNRD3 (thioredoxin reductase 3)
- ITPRIPL1 (ITPRIP like 1)
- UBE2D4 (ubiquitin conjugating enzyme E2 D4)
- ZNF689 (zinc finger protein 689)
- SFT2D2 (SFT2 domain containing 2)
- GK5 (glycerol kinase 5)
- POMGNT1 (protein O-linked mannose N-acetylglucosaminyltransferase 1 (beta 1,2-))
- TET3 (tet methylcytosine dioxygenase 3)

Weak evidence from HITS-CLIP, PMID 27418678 (1):
MATCAP1

Weak evidence from HITS-CLIP, PMID 28735896 (1):
- MAN2B2 (mannosidase alpha class 2B member 2)

Weak evidence from PAR-CLIP, PMID 20371350 (5):
- CACNA1C (calcium voltage-gated channel subunit alpha1 C)
- PLAGL2 (PLAG1 like zinc finger 2)
- ROBO4 (roundabout guidance receptor 4)
- SCN2B (sodium voltage-gated channel beta subunit 2)
- TIMM8A (translocase of inner mitochondrial membrane 8A)

Weak evidence from PAR-CLIP, PMID 21572407 (3):
GIGYF1, PPP2CA, PUM1

Weak evidence from PAR-CLIP, PMID 22012620 (3):
- ARGFX (arginine-fifty homeobox)
- U2SURP (U2 snRNP associated SURP domain containing)
- TPD52L3 (TPD52 like 3)

Weak evidence from PAR-CLIP, PMID 22100165 (2):
- TFPI (tissue factor pathway inhibitor)
- SLC10A3 (solute carrier family 10 member 3)

Weak evidence from PAR-CLIP, PMID 23446348 (4):
- E2F1 (E2F transcription factor 1)
- H1-5 (H1.5 linker histone, cluster member)
- MCM7 (minichromosome maintenance complex component 7)
- PALM2AKAP2 (PALM2 and AKAP2 fusion)

Weak evidence from PAR-CLIP, PMID 23592263 (17):
SRCIN1 HSP90AB1 GJB1 NACC1 SLC27A1 RPS6KA4 RAB5B PIM3 KCTD15 FSCN1 STEAP3 UNK TRIP10 BANP STRN4 HDGF BARHL1

Weak evidence from PAR-CLIP, PMID 26701625 (19):
- AP1B1 (adaptor related protein complex 1 subunit beta 1)
- APOBEC3C (apolipoprotein B mRNA editing enzyme catalytic subunit 3C)
- ARHGDIA (Rho GDP dissociation inhibitor alpha)
- BAP1 (BRCA1 associated deubiquitinase 1)
- CTXN1 (cortexin 1)
- DPM2 (dolichyl-phosphate mannosyltransferase subunit 2, regulatory)
- G6PD (glucose-6-phosphate dehydrogenase)
- HS6ST1 (heparan sulfate 6-O-sulfotransferase 1)
- HSD3B7 (hydroxy-delta-5-steroid dehydrogenase, 3 beta- and steroid delta-isomerase 7)
- NCEH1 (neutral cholesterol ester hydrolase 1)
- PKMYT1 (protein kinase, membrane associated tyrosine/threonine 1)
- PRSS8 (serine protease 8)
- REXO1 (RNA exonuclease 1 homolog)
- RNF185 (ring finger protein 185)
- SBF1 (SET binding factor 1)
- SF1 (splicing factor 1)
- SKI (SKI proto-oncogene)
- SLC7A1 (solute carrier family 7 member 1)
- WDR45B (WD repeat domain 45B)

Weak evidence from PAR-CLIP, PMID 27292025 (5):
- PROSER3 (proline and serine rich 3)
- TESPA1 (thymocyte expressed, positive selection associated 1)
- KDM6B (lysine demethylase 6B)
- CARM1 (coactivator associated arginine methyltransferase 1)
- MDK (midkine)
